Reaction: CDP-alpha-D-tyvelose + Periplasmic O antigen group O:1 3 19 repeat unit on undecaprenyl diphosphate carrier = Undecaprenyl-diphosphate-galactose-(alpha 1->3)-rhamnose-(alpha 1->4)-mannose-(alpha1->3)-tyvelose + CDP
Not balanced or not checked.
Compounds:
- CDP-alpha-D-tyvelose (MNXM1092688; biggM:cdptyv)
- Periplasmic O antigen group O:1 3 19 repeat unit on undecaprenyl diphosphate carrier (MNXM1094350; biggM:udcdpgal_a1_3_rmn_a1_4_man)
- Undecaprenyl-diphosphate-galactose-(alpha 1->3)-rhamnose-(alpha 1->4)-mannose-(alpha1->3)-tyvelose (MNXM1094353; biggM:udcdpgal_a1_3_rmn_a1_4_man_a1_3_tyv)
- CDP (MNXM1102191; chebi:58069), C9H12N3O11P2, charge -3, SMILES NC1=NC(=O)N([C@@H]2O[C@H](COP(=O)([O-])OP(=O)([O-])[O-])[C@@H](O)[C@H]2O)C=C1

The same reaction in each source database:
- BiGG: CDP C9H12N3O11P2 + H+ + Undecaprenyl-diphosphate-galactose-(alpha 1->3)-rhamnose-(alpha 1->4)-mannose-(alpha1->3)-tyvelose = CDP-alpha-D-tyvelose + Periplasmic O antigen group O:1 3 19 repeat unit on undecaprenyl diphosphate carrier

Names: Tyvelosyltransferase man(a1-3)tyv

Source identifiers: BiGG GTMAN13TYV
MetaNetX MNXR157966
